L-threonine biosynthesis in Microchaete diplosiphon (Fremyella diplosiphon)

Class: Amino-acid biosynthesis

Sub-pathway: L-threonine from L-aspartate
Step 4 of 5: Homoserine kinase, gene thrB, UniProt P04947, EC 2.7.1.39
  L-homoserine + ATP = O-phospho-L-homoserine + ADP + H(+) [RHEA:13985]
  Location: Cytoplasm
  Function: Catalyzes the ATP-dependent phosphorylation of L-homoserine to L-homoserine phosphate.
